Organisms with evidence: Actinidia deliciosa, Arabidopsis thaliana col, Brassica napus, Chamaecyparis obtusa, Citrus sinensis, Cryptomeria japonica, Daucus carota, Gossypium barbadense, Gossypium hirsutum, Malus domestica, Medicago sativa, Nicotiana tabacum, Persea americana, Solanum lycopersicum, Vitis vinifera
Source: MetaCyc

Steps:
1. a methyl-esterified homogalacturonan => methanol + D-galactopyranuronate + 4-deoxy-L-threo-hex-4-enopyranuronate
   no enzyme is linked to this step in the database

Pathway name: pectin degradation III

Identifier: PWY-1081
Synonyms: homogalacturonan degradation
Pathway class: Glycan Degradation; Pectin Degradation
Expected taxonomic range: Fungi; Bacteria; Embryophyta
References: PMID 9625687, 11943159, 11554482, 1392611

Summary:
Homogalacturonan (HGA) is a linear chain of 1,4-linked a-D-galacturonic acid residues in which some of the carboxyl groups are methyl esterified. HGA accounts for up to 60% of the pectin found in primary cell walls of all plants. The pectin network is systematically disassembled during many stages of plant development, especially those that require cell separation including fruit ripening, organ abscission, pod and anther dehiscence, and pollen grain maturation. Two major steps are involved in the homogalacturonan disassembling process that requires a methylesterase and a polygalacturonase. The methylesterase prepares deesterified domains of homogalacturonan that can become suitable for the action of polygalacturonase and other pectinolytic enzymes. The deesterified domains of homogalacturonan can also be cross-linked with calcium, resulting in gel formation which contributes to intercellular adhesion.
